Organism: Escherichia coli K-12 MG1655
EC: 1.3.1.-

Protein: Uncharacterized protein YhiN (yhiN, b3492, UniProt P37631)